MNXR207259: reaction in the MetaNetX namespace

Reaction: hydrogencarbonate [side 1] + bilirubin IXalpha bis-beta-D-glucuronoside [side 2] + S-Glutathionyl-Ethacrynic-Acid [side 1] = hydrogencarbonate [side 2] + bilirubin IXalpha bis-beta-D-glucuronoside [side 1] + S-Glutathionyl-Ethacrynic-Acid [side 2]
Mass and charge balanced. Transport between compartments.
Compounds:
- hydrogencarbonate (MNXM1094693; chebi:17544), CHO3, charge -1, SMILES [H]OC(=O)[O-]
- bilirubin IXalpha bis-beta-D-glucuronoside (MNXM1104084; chebi:58471), C45H50N4O18, charge -2, SMILES C=CC1=C(C)/C(=C\C2=C(C)C(CCC(=O)O[C@@H]3O[C@H](C(=O)[O-])[C@@H](O)[C@H](O)[C@H]3O)=C(CC3=C(CCC(=O)O[C@@H]4O[C@H](C(=O)[O-])[C@@H](O)[C@H](O)[C@H]4O)C(C)=C(/C=C4/NC(=O)C(C)=C4C=C)N3)N2)NC1=O
- S-Glutathionyl-Ethacrynic-Acid (MNXM1372797; vmhM:HC02201), C23H25Cl2N3O9S, charge -1, SMILES C=C(CC)C(=O)C1=C(Cl)C(Cl)=C(OCC(=O)SC[C@H](N=C([O-])CCC(N)C([O])=O)C(O)=NCC(=O)O)C=C1

The same reaction in each source database:
- VMH r2232: Bicarbonate [cytosol] + bis(beta-glucosyluronate)bilirubin [extracellular] + S-Glutathionyl-Ethacrynic-Acid [cytosol] => Bicarbonate [extracellular] + bis(beta-glucosyluronate)bilirubin [cytosol] + S-Glutathionyl-Ethacrynic-Acid [extracellular]
